# 5-phospho-D-xylono-1,4-lactone hydrolase
KEGG reaction R12248

Equation
D-Xylono-1,4-lactone 5-phosphate + H2O <=> 5-Phospho-D-xylonate

Compounds
H2O (C00001, H2O)
D-Xylono-1,4-lactone 5-phosphate (C22034, C5H9O8P)
5-Phospho-D-xylonate (C22035, C5H11O9P)

Substrate-product pairs
D-Xylono-1,4-lactone 5-phosphate / 5-Phospho-D-xylonate (RC00537)

Enzymes
5-phospho-D-xylono-1,4-lactonase (EC 3.1.1.104)

Orthologs
5-phospho-D-xylono-1,4-lactonase (K23149)
